Target: MAP3K10
Organism: Homo sapiens
Identifier: Q02779
Protein name: Mitogen-activated protein kinase kinase kinase 10

Regulation collected from pathway and interaction resources:
1. RAC1 (Ras-related C3 botulinum toxin substrate 1) activates MAP3K10 [ACSN, CA1, Lit-BM-17; PMID 11152757, 11713255, 12480336, 16212495, 8910292, 9427749, 10799501]
2. MAPK8IP1 (C-Jun-amino-terminal kinase-interacting protein 1) activates MAP3K10 [CA1, Cui2007, HPRD, SIGNOR, SignaLink3, Wang; PMID 9733513, 10490659, 15767678, 23331499, 9868371]
3. SH3RF1 (E3 ubiquitin-protein ligase SH3RF1) activates MAP3K10 [HPRD, SIGNOR, SignaLink3; PMID 14504284, 12514131, 23331499]
4. CDC42 (Cell division control protein 42 homolog) activates MAP3K10 [CA1, Cui2007, HPRD, Lit-BM-17, Wang; PMID 10799501, 9427749]
5. HTT (Huntingtin) activates MAP3K10 [HPRD, KEGG, SPIKE; PMID 10801775, 16713569]
6. MAP2K4 (Dual specificity mitogen-activated protein kinase kinase 4) acts on MAP3K10 [HPRD, PhosphoPoint; PMID 9182538]
7. Signalling regulators without a cited paper, each activates MAP3K10: AKT1 [Cui2007, Wang]
8. Signalling regulators without a cited paper, each acts on MAP3K10: MAP3K1 [PhosphoPoint]
9. hsa-miR-146b-3p targets the mRNA of MAP3K10 [miRTarBase; PMID 33995647]
10. hsa-miR-155-5p targets the mRNA of MAP3K10 [miRTarBase; PMID 23189122]
11. hsa-miR-181b-5p targets the mRNA of MAP3K10 [miRTarBase; PMID 20596961]
12. Small molecules without a cited paper, each acts on MAP3K10: 3062316 [CancerDrugsDB]
13. Binding partners, no direction known: ABL2 [SPIKE; PMID 20936779]; MAP3K10 [HINT, InnateDB; PMID 11278395]; MAP3K21 [HINT, SPIKE; PMID 32707033, 20936779]

Intercellular roles and location: intracellular, receptor
SignaLink pathways: Receptor tyrosine kinase